Pathway figure: Current StudyIn the AD brain, HDAC2 is upregulated and induces the deacetylation of the HNF-4A transcription factor, which leads to the inhibition of HNF-4A and the suppression of miR-101b expression
Paper: Targeting the HDAC2/HNF-4A/miR-101b/AMPK Pathway Rescues Tauopathy and Dendritic Abnormalities in Alzheimer’s Disease. Dan Liu, et al. Mol Ther. 2017 Mar 1;25(3):752-764. PMC5363202, F8
Candidate Homo sapiens genes, from OCR of the figure and alias matching: HNF4A, PRKAG2, MFAP1, PRKAG3, HDAC2, PRKAB1, MAPT, PRKAB2, PRKAA1, PRKAA2, PRKAG1

Caption: Diagram of the Current StudyIn the AD brain, HDAC2 is upregulated and induces the deacetylation of the HNF-4A transcription factor, which leads to the inhibition of HNF-4A and the suppression of miR-101b expression. The loss of miR-101b induces AMPK overexpression and ultimately results in tauopathy. Data are presented as mean ± SEM.
